A KEGG ortholog group

Functional classification
KEGG Orthology (KO) > Brite Hierarchies > Protein families: genetic information processing > Membrane trafficking
KEGG Orthology (KO) > Brite Hierarchies > Protein families: signaling and cellular processes > GTP-binding proteins
Membrane trafficking > Exocytosis > Small GTPases and associated proteins > Rho GTPases
GTP-binding proteins > Small (monomeric) G-proteins > Rho Family > Rac/Cdc42 [OT]

The ortholog described above: Ras homolog gene family, member U
KEGG ortholog K07865
Symbol: RHOU, WRCH1

Genes in model organisms
Homo sapiens (human): RHOU
Mus musculus (house mouse): Rhou
Caenorhabditis elegans (nematode): chw-1
Rattus norvegicus (rat): Rhou
Danio rerio (zebrafish): rhoua, rhoub, si:ch211-133l11.10

References
Tao W et al. Wrch-1, a novel member of the Rho gene family that is regulated by Wnt-1. Genes Dev 15:1796-807 (2001) doi:10.1101/gad.894301
